MNXR120566: reaction in the MetaNetX namespace

Reaction: beta-D-glucose 6-phosphate + 4-phospho-L-aspartic acid residue = L-aspartic acid residue + glucose-1,6-bisphosphate + 2 H(+)
Mass and charge balanced.
Compounds:
- beta-D-glucose 6-phosphate (MNXM1105856; chebi:58247), C6H11O9P, charge -2, SMILES O=P([O-])([O-])OC[C@H]1O[C@@H](O)[C@H](O)[C@@H](O)[C@@H]1O
- 4-phospho-L-aspartic acid residue (MNXM164488; chebi:137319), C4H6NO6P*2, charge 0, SMILES [*]N[C@@H](CC(=O)OP(=O)(O)O)C([*])=O
- L-aspartic acid residue (MNXM12780; chebi:29958), C4H5NO3*2, charge 0, SMILES [*]N[C@@H](CC(=O)O)C([*])=O
- glucose-1,6-bisphosphate (MNXM162819; metacycM:GLUCOSE-16-DIPHOSPHATE), C6H10O12P2, charge -4, SMILES O=P([O-])([O-])OC[C@H]1OC(OP(=O)([O-])[O-])[C@H](O)[C@@H](O)[C@@H]1O
- H(+) (MNXM1; mnx:PROTON), H, charge 1, SMILES [H+]

The same reaction in each source database:
- MetaCyc RXN-16996: glucose-1,6-bisphosphate + a beta-phosphoglucomutase + H+ <=> beta-D-glucose 6-phosphate + a phosphorylated beta-phosphoglucomutase
